sodium perchlorate
Homo sapiens, Comparative Toxicogenomics Database, MeSH C031068

Interactions in context:
- sodium perchlorate inhibits the reaction [SLC5A5 protein results in increased uptake of Iodine] (PMID 27979590)
- sodium perchlorate inhibits the reaction [SLC5A5 protein results in increased uptake of perrhenate analog] (PMID 12488351)
- sodium perchlorate inhibits the reaction [SLC5A5 protein results in increased uptake of Sodium Iodide] (PMID 12489024, 12541134)
- sodium perchlorate inhibits the reaction [SLC5A5 protein results in increased uptake of Sodium Iodide analog] (PMID 12488351)
- sodium perchlorate inhibits the reaction [SLC5A5 protein results in increased uptake of Sodium Pertechnetate Tc 99m] (PMID 12488351)
- sodium perchlorate inhibits the reaction [SLC5A5 protein results in increased uptake of Technetium] (PMID 15221289)
- sodium perchlorate inhibits the reaction [efavirenz promotes the reaction [TSHB protein affects the abundance of Iodine]] (PMID 16030158)
- sodium perchlorate inhibits the reaction [Nevirapine promotes the reaction [TSHB protein affects the abundance of Iodine]] (PMID 16030158)
